# CUL4A-DDB1-DTL complex

Organism: Homo sapiens
Source: CORUM
Cell line: HeLa cells
Purification: coimmunoprecipitation
Reference: PMID 16861906

CUL4/DDB1 E3 ligase complex plays a critical role in regulating the cell cycle progression, replication and DNA damage.DTL is a protein that associates with CUL4 and DDB1 and is required for CDT1 degradation in response to DNA damage in both Drosophila and human cells.

Subunits (3):
- DTL (denticleless E3 ubiquitin protein ligase adapter): Denticleless protein homolog
- CUL4A (cullin 4A): Cullin-4A
- DDB1 (damage specific DNA binding protein 1): DNA damage-binding protein 1

Functions: DNA damage response; protein catabolic process
